Pathway figure: B-cell receptor (BCR) signaling pathway and BCR inhibitors
Paper: Resistance-Associated Mutations in Chronic Lymphocytic Leukemia Patients Treated With Novel Agents. Lenka Sedlarikova, et al. Front Oncol. 2020;10:894. PMC7330112, Figure 1
Text mining of the figure suggests these Homo sapiens genes: CD19, BCR, LYN, BTK, MTOR, SYK, PLCG2, BLNK, BCL2

Caption: B-cell receptor (BCR) signaling pathway and BCR inhibitors. Following antigen binding to the B-cell receptors, BCR signaling is chronically activated in CLL cells. As a consequence, the activated BCR pathway results in the production of second messengers and the activation of NF-kB and subsequent pro-proliferation and antiapoptotic pathways. Targets of the BCR inhibitors: ibrutinib, idelalisib, acalabrutinib, zanubrutinib, tirabrutinib, fenebrutinib, vecabrutinib, LOXO-305, ARQ-531, and entospletinib are depicted.
